Relations of Homo sapiens KRT17P5 in Comparative Toxicogenomics Database, through Pathway Commons

KRT17P5 is affected by propanal [PMID 26079696]; valproic acid [PMID 29154799].